Organism: Debaryomyces hansenii (strain ATCC 36239 / CBS 767 / BCRC 21394 / JCM 1990 / NBRC 0083 / IGC 2968) (Yeast) (Torulaspora hansenii)

Member: 1,4-alpha-glucan-branching enzyme, gene GLC3 (DEHA2B01672g), UniProt Q6BXN1, EC 2.4.1.18
  Transfers a segment of a (1->4)-alpha-D-glucan chain to a primary hydroxy group in a similar glucan chain.
  Location: Cytoplasm
  Function: Glycogen-branching enzyme participates in the glycogen biosynthetic process along with glycogenin and glycogen synthase. Generates alpha-1,6-glucosidic branches from alpha-1,4-linked glucose chains, to increase solubility of the glycogen polymer.
  Evidence for the pathway: by similarity

Pathway: glycogen biosynthesis (glycan biosynthesis) in Debaryomyces hansenii (strain ATCC 36239 / CBS 767 / BCRC 21394 / JCM 1990 / NBRC 0083 / IGC 2968) (Yeast) (Torulaspora hansenii).
